Reaction: 2-Aminobenzoyl-TAEIK (MNXM165847) + QPV-3-nitrotyrosine (MNXM168955) = 2-Aminobenzoyl-TAEIKQPV-3-nitrotyrosine (MNXM165848) + H2O (WATER)
Not balanced or not checked.

The same reaction in each source database:
- SABIO-RK: H2O + 2-Aminobenzoyl-TAEIKQPV-3-nitrotyrosine = 2-Aminobenzoyl-TAEIK + QPV-3-nitrotyrosine

Names: streptopain
EC numbers: 3.4.22.10 (streptopain)
Source identifiers: SABIO-RK 10893
MetaNetX MNXR130130
